epiberberine biosynthesis

Organisms with evidence: Papaver somniferum, Thalictrum flavum subsp. glaucum, Eschscholzia californica
Source: MetaCyc

Identifier: PWY-8031
Pathway class: Isoquinoline and Benzylisoquinoline Alkaloid Biosynthesis
Linked pathways: (S)-reticuline -> (S)-reticuline biosynthesis I
Expected taxonomic range: Ranunculales
Expected taxonomic range: Ranunculales

Steps:
1. oxygen + (S)-reticuline => H+ + hydrogen peroxide + (S)-scoulerine (EC 1.21.3.3; RETICULINE-OXIDASE-RXN)
   enzyme: reticuline oxidase [Papaver somniferum], encoded by BBE1 (P93479); cofactors: FAD
   enzyme: (S)-reticuline oxidase [Thalictrum flavum], encoded by BBE (Q5C9L3); cofactors: FAD
   enzyme: (S)-reticuline oxidase, gene not recorded (protein berberine bridge enzyme); cofactors: FAD; inhibited by (S)-norreticuline, jatrorrhizine, (S)-scoulerine, diethyldithiocarbamate, o-phenanthroline, (S)-coreximine, EDTA, berberine
   enzyme: (S)-reticuline oxidase [Eschscholzia californica], encoded by BBE (P30986); cofactors: FAD
2. S-adenosyl-L-methionine + (S)-scoulerine => S-adenosyl-L-homocysteine + (S)-2-methylscoulerine + H+ (EC 2.1.1.-; RXN-19238)
   enzyme: (S)-scoulerine 2-O-methyltransferase [Eschscholzia californica], encoded by G3OMT (C3SBS3)
3. (S)-2-methylscoulerine + oxygen + a reduced [NADPH-hemoprotein reductase] => dihydroberbine + 2 H2O + an oxidized [NADPH-hemoprotein reductase] (EC 1.14.19.-; RXN-20167)
   no enzyme is linked to this step in the database
4. dihydroberbine + 2 oxygen + H+ => epiberberine + 2 hydrogen peroxide (EC 1.3.3.8; RXN-20168)
   no enzyme is linked to this step in the database

Genes (3): BBE1, BBE, G3OMT
